# 1-[2-chloro-4-[(6,7-dimethoxy-4-quinolinyl)oxy]phenyl]-3-(5-methyl-3-isoxazolyl)urea
Type: chemical
Organism: Homo sapiens
Identifier: CHEBI:91327

Targets:
1-[2-chloro-4-[(6,7-dimethoxy-4-quinolinyl)oxy]phenyl]-3-(5-methyl-3-isoxazolyl)urea (chemical) down-regulates FLT1 by chemical inhibition. Other
1-[2-chloro-4-[(6,7-dimethoxy-4-quinolinyl)oxy]phenyl]-3-(5-methyl-3-isoxazolyl)urea (chemical) down-regulates FLT4 by chemical inhibition. Other
1-[2-chloro-4-[(6,7-dimethoxy-4-quinolinyl)oxy]phenyl]-3-(5-methyl-3-isoxazolyl)urea (chemical) down-regulates KDR by chemical inhibition. Other